C1b-C1x:C6a+*-*+C1z:C5a-C5x; C5a-C5x:S2a+*-*+C2y:C1b+O5a-C1x+O5x
KEGG reaction class RC02928 (atom-type changes at the reaction centre, the different atoms and the matched atoms)

## Substrate-product pairs
- Malonyl-CoA / 6,8a-Seco-6,8a-deoxy-5-oxoavermectin ''2b'' aglycone
- Malonyl-CoA / 6,8a-Seco-6,8a-deoxy-5-oxoavermectin ''1b'' aglycone
- Malonyl-CoA / 6,8a-Seco-6,8a-deoxy-5-oxoavermectin ''2a'' aglycone
- Malonyl-CoA / 6,8a-Seco-6,8a-deoxy-5-oxoavermectin ''1a'' aglycone

## Reactions
- 2-Methylbutanoyl-CoA + 5 Methylmalonyl-CoA + 7 Malonyl-CoA + 9 NADPH + 9 H+ <=> 6,8a-Seco-6,8a-deoxy-5-oxoavermectin ''2a'' aglycone + 12 CO2 + 13 CoA + 5 H2O + 9 NADP+ (R06480)
- 2-Methylbutanoyl-CoA + 5 Methylmalonyl-CoA + 7 Malonyl-CoA + 9 NADPH + 9 H+ <=> 6,8a-Seco-6,8a-deoxy-5-oxoavermectin ''1a'' aglycone + 12 CO2 + 13 CoA + 6 H2O + 9 NADP+ (R06481)
- 2-Methylpropanoyl-CoA + 5 Methylmalonyl-CoA + 7 Malonyl-CoA + 9 NADPH + 9 H+ <=> 6,8a-Seco-6,8a-deoxy-5-oxoavermectin ''2b'' aglycone + 12 CO2 + 13 CoA + 5 H2O + 9 NADP+ (R06482)
- 2-Methylpropanoyl-CoA + 5 Methylmalonyl-CoA + 7 Malonyl-CoA + 9 NADPH + 9 H+ <=> 6,8a-Seco-6,8a-deoxy-5-oxoavermectin ''1b'' aglycone + 12 CO2 + 13 CoA + 6 H2O + 9 NADP+ (R06483)

## Pathways
- Biosynthesis of secondary metabolites (rn01110)

## Orthologs
- avermectin polyketide synthase AveA1 (K14371)
- avermectin polyketide synthase AveA2 (K24567)
- avermectin polyketide synthase AveA3 (K24568)
- avermectin polyketide synthase AveA4 (K24569)
